Organism: Homo sapiens
EC: 2.1.1.359, 2.1.1.367
Location: Nucleus; Chromosome (Probable); Cell junction; tight junction
General function: Involved in DNA binding
Specific function: Histone methyltransferase specifically methylating 'Lys-36' of histone H3 (H3K36me).
Domains: Bromodomain (PF00439), PHD (PF00628), SET (PF00856), BAH (PF01426)

Reactions:
S-Adenosylmethionine + L-lysine-[histone] = S-Adenosylhomocysteine + N(6)-methyl-L-lysine-[histone] (experimental data)
Protein lysine + S-Adenosylmethionine = Protein N6-methyl-L-lysine + S-Adenosylhomocysteine (experimental data; R03875)
S-Adenosylmethionine + Protein N6-methyl-L-lysine = S-Adenosylhomocysteine + Protein N6,N6-dimethyl-L-lysine (experimental data; R04866)
S-Adenosylmethionine + Protein N6,N6-dimethyl-L-lysine = S-Adenosylhomocysteine + Protein N6,N6,N6-trimethyl-L-lysine (experimental data; R04867)

Associated metabolites:
S-Adenosylmethionine; S-Adenosylhomocysteine

Pathways:
Lysine degradation (map00310); Tight junction (map04530)

Gene Ontology:
Biological process: regulation of transcription, DNA-dependent; cell-cell signaling; DNA packaging; histone lysine methylation; transcription from RNA polymerase II promoter
Cellular component: nucleus; tight junction; chromosome; Golgi apparatus
Component: organelle; nucleus; intracellular membrane-bounded organelle; membrane-bounded organelle
Function: cation binding; ion binding; dna binding; transferase activity, transferring one-carbon groups; nucleic acid binding; methyltransferase activity; histone-lysine n-methyltransferase activity; protein binding; transferase activity; zinc ion binding; transition metal ion binding; protein methyltransferase activity; protein-lysine n-methyltransferase activity; catalytic activity; binding; metal ion binding
Molecular function: DNA binding; histone-lysine N-methyltransferase activity; zinc ion binding; metal ion binding

References:
PMID 14702039, PMID 16710414, PMID 18669648, PMID 18220336, PMID 19007248, PMID 17203973, PMID 10718198, PMID 10860993

Protein: Histone-lysine N-methyltransferase ASH1L (gene ASH1L, UniProt Q9NR48, HMDBP09007, locus 1q22); also called ASH1-like protein, Absent small and homeotic disks protein 1 homolog, Lysine N-methyltransferase 2H, huASH1